Regulon: phoB regulon
Species: Escherichia coli K-12 MG1655
Database: CoryneRegNet 7
Regulator gene: b0399, DNA-binding transcriptional dual regulator PhoB

Activated targets (47):
Operon starting at b3728
  - pstA (b3726), phosphate ABC transporter membrane subunit PstA: experimental (RegulonDB)
  - phoU (b3724), negative regulator of the pho regulon: experimental (RegulonDB)
  - pstB (b3725), phosphate ABC transporter ATP binding subunit: experimental (RegulonDB)
  - pstC (b3727), phosphate ABC transporter membrane subunit PstC: experimental (RegulonDB)
  - pstS (b3728), phosphate ABC transporter periplasmic binding protein: site GGTGACAGTTATATGTAAG and TATGACAGTTTTATGACAG, experimental (RegulonDB)
- mipA (b1782), MltA-interacting protein: site CTTTACATTAATTATGCAAA, experimental (RegulonDB)
Operon starting at b0571
  - cusR (b0571), DNA-binding transcriptional activator CusR: site AAATGACAATTTTGTCATT, experimental (RegulonDB)
  - cusS (b0570), sensor histidine kinase CusS: experimental (RegulonDB)
Operon starting at b0572
  - cusB (b0574), copper/silver export system membrane fusion protein: experimental (RegulonDB)
  - cusC (b0572), copper/silver export system outer membrane channel: site AATGACAAAATTGTCATTT, experimental (RegulonDB)
  - cusA (b0575), copper/silver export system RND permease: experimental (RegulonDB)
  - cusF (b0573), copper/silver export system periplasmic binding protein: experimental (RegulonDB)
Operon starting at b2464
  - tktB (b2465), transketolase 2: experimental (RegulonDB)
Operon starting at b4106
  - phnP (b4092), 5-phospho-alpha-D-ribosyl 1,2-cyclic phosphate phosphodiesterase: experimental (RegulonDB)
  - phnH (b4100), carbon-phosphorus lyase core complex subunit PhnH: experimental (RegulonDB)
  - phnF (b4102), putative transcriptional regulator PhnF: experimental (RegulonDB)
  - phnG (b4101), carbon-phosphorus lyase core complex subunit PhnG: experimental (RegulonDB)
  - phnL (b4096), carbon-phosphorus lyase ATP-binding protein PhnL: experimental (RegulonDB)
  - phnK (b4097), carbon-phosphorus lyase ATP-binding protein PhnK: experimental (RegulonDB)
  - phnM (b4095), RPnTP hydrolase: experimental (RegulonDB)
  - phnO (b4093), aminoalkylphosphonate N-acetyltransferase: experimental (RegulonDB)
  - phnN (b4094), ribose 1,5-bisphosphate phosphokinase: experimental (RegulonDB)
  - phnI (b4099), carbon-phosphorus lyase core complex subunit PhnI: experimental (RegulonDB)
  - phnE (b4583), pseudo: experimental (RegulonDB)
  - phnJ (b4098), carbon-phosphorus lyase core complex subunit PhnJ: experimental (RegulonDB)
  - phnC (b4106), phosphonate/phosphate ABC transporter ATP binding subunit: experimental (RegulonDB)
  - phnD (b4105), phosphonate/phosphate ABC transporter periplasmic binding protein: experimental (RegulonDB)
- yedX (b1970), hydroxyisourate hydrolase/transthyretin-related protein: experimental (RegulonDB)
Operon starting at b1130
  - phoQ (b1129), sensor histidine kinase PhoQ: experimental (RegulonDB)
Operon starting at b3517
  - gadX (b3516), DNA-binding transcriptional dual regulator GadX: experimental (RegulonDB)
- yegH (b2063), inner membrane protein YegH: experimental (RegulonDB)
- phoE (b0241), outer membrane porin PhoE: site TGTTAAAGATATATTACAG and CTGTAATAAAAGCGTAAAC and CCGCTAGGCTTGCTGATCCC, experimental (RegulonDB)
Operon starting at b0399
  - phoR (b0400), sensor histidine kinase PhoR: experimental (RegulonDB)
  - phoB (b0399), DNA-binding transcriptional dual regulator PhoB: site TATGACAGATTTATGAAAA, experimental (RegulonDB)
- asr (b1597), periplasmic chaperone Asr: site CTCACGGAAGTCTGCCATT, experimental (RegulonDB)
- ydfH (b1540), DNA-binding transcriptional repressor RspR: site TTGTCACAAAAAAGTGGTA, experimental (RegulonDB)
- phoH (b1020), ATP-binding protein PhoH: site CTGTCATCACTCTGTCATC, experimental (RegulonDB)
- psiE (b4030), putative phosphate starvation-inducible protein PsiE: site GTTGAACAAAACATACACA and AATATAGATCTCCGTCACA, experimental (RegulonDB)
- amn (b1982), AMP nucleosidase: site CTTACACTTTTGTTTCACA, experimental (RegulonDB)
- ytfK (b4217), stringent response modulator YtfK: site TTGTAACCTTTAGGTAAAA and GTTATACGCGGTGGAAACA, experimental (RegulonDB)
- argP (b2916), DNA-binding transcriptional dual regulator ArgP: site CTGACACAAAATTGTGTCA, experimental (RegulonDB)
- waaH (b3615), UDP-glucuronate:LPS(HepIII) glycosyltransferase: site AATGAGAGCAGCTATATAAG and ACTGACAGGATTTTACATATTTAACAG, experimental (RegulonDB)
Operon starting at b0383
  - psiF (b0384), phosphate starvation-inducible protein PsiF: experimental (RegulonDB)
  - phoA (b0383), alkaline phosphatase: site CTGTCATAAAGTTGTCACG, experimental (RegulonDB)
- yhjC (b3521), putative DNA-binding transcriptional regulator YhjC: experimental (RegulonDB)
- adiC (b4115), arginine:agmatine antiporter: experimental (RegulonDB)
- ompF (b0929), outer membrane porin F: experimental (RegulonDB)

Repressed targets (7):
- pitB (b2987), metal phosphate:H(+) symporter PitB: experimental (RegulonDB)
Operon starting at b0398
  - sbcC (b0397), ATP-dependent structure-specific DNA nuclease - SbcC subunit: experimental (RegulonDB)
  - sbcD (b0398), ATP-dependent structure-specific DNA nuclease - SbcD subunit: site TTTTCATAAATCTGTCATA, experimental (RegulonDB)
- prpR (b0330), DNA-binding transcriptional dual regulator PrpR: site TGTTTCATAATTGTTGCAA, experimental (RegulonDB)
- feaR (b1384), DNA-binding transcriptional activator FeaR: site TGTTGCATTTGTGTTGCAA, experimental (RegulonDB)
Operon starting at b1851
  - eda (b1850), KHG/KDPG aldolase: site CCGGACAGTTTTTCACGCAAG, experimental (RegulonDB)
- cra (b0080), DNA-binding transcriptional regulator Cra: experimental (RegulonDB)

Targets with both effects (5):
Operon starting at b3453
  - ugpC (b3450), sn-glycerol 3-phosphate ABC transporter ATP binding subunit: experimental (RegulonDB)
  - ugpQ (b3449), glycerophosphodiester phosphodiesterase UgpQ: experimental (RegulonDB)
  - ugpE (b3451), sn-glycerol 3-phosphate ABC transporter membrane subunit UgpE: experimental (RegulonDB)
  - ugpA (b3452), sn-glycerol 3-phosphate ABC transporter membrane subunit UgpA: experimental (RegulonDB)
  - ugpB (b3453), sn-glycerol 3-phosphate ABC transporter periplasmic binding protein: site TGTTACATTTGTAAGATAG and GGTGTCAGAAAGATGACAA, experimental (RegulonDB); site AATTACAGAAAAATAACTT and TGTTACATTTGTAAGATAG, experimental (RegulonDB)
